One subsystem of Ponce-de-Léon2013 - Genome scale metabolic model for Blattabacterium cuenoti (iMP240) (BioModels MODEL1311070000), a genome-scale metabolic model of Blattabacterium cuenoti: 10 reactions and 13 genes.

- ADP_C10H12N5O10P2 [cytosol] + 4 H+_H [extraorganism] + Phosphate_HO4P [cytosol] ⇌ ATP_C10H12N5O13P3 [cytosol] + 3 H+_H [cytosol] + H2O_H2O [cytosol]. ATP synthase (four protons for one ATP) (EC 3.6.3.14), encoded by BLBBGE_562 and BLBBGE_563 and BLBBGE_564 and BLBBGE_565 and BLBBGE_566 and BLBBGE_567 and BLBBGE_073 and BLBBGE_074.
- 2.5 H+_H [cytosol] + 0.5 O2_O2 [cytosol] + Menaquinol 8_C51H74O2 [cytosol] → 2.5 H+_H [extraorganism] + H2O_H2O [cytosol] + Menaquinone 8_C51H72O2 [cytosol]. cytochrome oxidase bo3 (ubiquinol-8: 2.5 protons) (EC 1.9.3.1), encoded by BLBBGE_414 and BLBBGE_416.
- Glycerol 3-phosphate_C3H7O6P + Menaquinone 8_C51H72O2 → Dihydroxyacetone phosphate_C3H5O6P + Menaquinol 8_C51H74O2 in the cytosol. glycerol-3-phosphate dehydrogenase (menaquinone-8) (EC 1.1.5.3), encoded by BLBBGE_458.
- H+_H + Menaquinone 8_C51H72O2 + Nicotinamide adenine dinucleotide - reduced_C21H27N7O14P2 → Menaquinol 8_C51H74O2 + Nicotinamide adenine dinucleotide_C21H26N7O14P2 in the cytosol. NADH dehydrogenase (menaquinone-8 0 protons) (EC 1.6.5.3), encoded by BLBBGE_193.
- 3 H+_H [cytosol] + Menaquinone 8_C51H72O2 [cytosol] + Nicotinamide adenine dinucleotide - reduced_C21H27N7O14P2 [cytosol] → 2 H+_H [extraorganism] + Menaquinol 8_C51H74O2 [cytosol] + Nicotinamide adenine dinucleotide_C21H26N7O14P2 [cytosol]. NADH dehydrogenase (menaquinone-8 2 protons) (EC 1.6.5.3), encoded by BLBBGE_193.
- 2.5 H+_H [cytosol] + 0.5 O2_O2 [cytosol] + 2-Demethylmenaquinol 8_C50H72O2 [cytosol] → 2.5 H+_H [extraorganism] + H2O_H2O [cytosol] + 2-Demethylmenaquinone 8_C50H70O2 [cytosol]. cytochrome oxidase bo3 (2-demethylmenaquinone 8: 2.5 protons) (EC 1.9.3.1), encoded by BLBBGE_414 and BLBBGE_416.
- Glycerol 3-phosphate_C3H7O6P + 2-Demethylmenaquinone 8_C50H70O2 → Dihydroxyacetone phosphate_C3H5O6P + 2-Demethylmenaquinol 8_C50H72O2 in the cytosol. glycerol-3-phosphate dehydrogenase (demethylmenaquinone-8) (EC 1.1.5.3), encoded by BLBBGE_458.
- 2-Demethylmenaquinone 8_C50H70O2 [cytosol] + 3.8 H+_H [cytosol] + Nicotinamide adenine dinucleotide - reduced_C21H27N7O14P2 [cytosol] → 2-Demethylmenaquinol 8_C50H72O2 [cytosol] + 2.8 H+_H [extraorganism] + Nicotinamide adenine dinucleotide_C21H26N7O14P2 [cytosol]. NADH dehydrogenase (demethylmenaquinone-8 2.8 protons) (EC 1.6.5.3), encoded by BLBBGE_193.
- 2-Demethylmenaquinone 8_C50H70O2 + H+_H + Nicotinamide adenine dinucleotide - reduced_C21H27N7O14P2 → 2-Demethylmenaquinol 8_C50H72O2 + Nicotinamide adenine dinucleotide_C21H26N7O14P2 in the cytosol. NADH dehydrogenase (demethylmenaquinone-8 0 protons) (EC 1.6.5.3), encoded by BLBBGE_193.
- H+_H + Nicotinamide adenine dinucleotide phosphate - reduced_C21H26N7O17P3 + Oxidized thioredoxin_X → Nicotinamide adenine dinucleotide phosphate_C21H25N7O17P3 + Reduced thioredoxin_XH2 in the cytosol. thioredoxin reductase (NADPH) (EC 1.8.1.9), encoded by BLBBGE_045.

Genes: BLBBGE_562, BLBBGE_563, BLBBGE_564, BLBBGE_565, BLBBGE_566, BLBBGE_567, BLBBGE_073, BLBBGE_074, BLBBGE_414, BLBBGE_416, BLBBGE_458, BLBBGE_193, BLBBGE_045

Subsystem: Oxidative Phosphorylation